# s153R

Organism: Rabbit fibroma virus (strain Kasza) (RFV) (Shope fibroma virus (strain Kasza))
Source: UbiBrowser, known E3 ligase substrates

E3 family: Other

Substrates (1):
- CD4: PMID 22199232
